TK1 (thymidine kinase 1, soluble)
Signalling relations curated in SPIKE. Organism: Homo sapiens.

- Upstream: APC/C-FZR1 inhibits (-) TK1 by ubiquitination [Gutierrez 2006, PMID 16647857]
- Upstream: APC/C-CDC20 inhibits (-) TK1 by ubiquitination [Gutierrez 2006, PMID 16647857]
- Upstream: HNRNPK inhibits (-) TK1 by transcription regulation [Lau 2000, PMID 10972977]
- Upstream: E2F1-3 activates (+) TK1 by transcription regulation [Kel AE 2001, PMID 11491305]
- Interacts with: DRAP1 (IP) [PMID 16169070, 16713569]; YWHAZ [PMID 15161933]; RIF1 (Y2H) [PMID 17145710]; LRIF1 (Y2H) [PMID 16169070]; PTPRK (IP) [PMID 16169070]; GAPDH (IP) [PMID 16169070, 16713569]; SETDB1 (IP) [PMID 16169070]; ERG28 (IP) [PMID 16169070]; CCDC90B (Y2H) [PMID 16169070]; GDF9 (IP) [PMID 16169070]; UNC119 (IP) [PMID 16169070]; APLP1 (IP) [PMID 16169070]; CDKN1A (IP) [PMID 16189514]; TUBB2A (IP) [PMID 16169070]; TP53 (IP) [PMID 16169070, 16713569]; TLE1 (IP) [PMID 16169070]; CRMP1 (IP) [PMID 16169070]; COPS6 (IP) [PMID 16169070]